Mechanisms and functions of proteasomal targeting of Smad1 in signaling pathways of BMPs.A
A novel link between the proteasome pathway and the signal transduction pathway of the Bone Morphogenetic Proteins (BMPs). Yin Lin, et al. BMC Cell Biol. 2002;3:15-15. PMC117437, Figure 10

Mechanisms and functions of proteasomal targeting of Smad1 in signaling pathways of BMPs.A. A cartoon to illustrate a novel mechanism for BMP-induced proteasomal targeting of Smad1 induced by BMPs. The activation of BMP type I receptor enhances the interaction between Smad1 and two other proteins Az and HsN3. The newly synthesized HsN3 is in its prosequence-containing form, which forms a ternary complex with Smad1 and Az. The assembly of HsN3 brings Smad1 and Az to assembly intermediates (see step 3). The final maturation of the 20S proteasome may lead to the unfolding and trapping of Smad1 inside the degradation chamber and the ultimate proteasomal degradation of Smad1. Alternatively, Smad1/Az complex may be docked to a receptor of Az on 19S complex for the final delivery of Smad1 to proteasome for degradation. Two other proteins, UMP1 and Hsp73, which are known to be associated with proteasome assembly intermediates, are also shown. Upon the assembly of 20S proteasome, UMP1 is trapped inside of the 20S proteasome for degradation []. Hsp73 may play a role in unfolding proteins []. B. A cartoon to illustrate proteasomal targeting of Smad1 as an integral event along the signaling pathways of BMPs. The activation of the BMP type I receptor is proceeded by type II receptor-mediated phosphorylation of the type I receptor and by the dissociation of the cytoplasmic inhibitor FKBP12 from the type I receptor. The activated type I receptor induces Smad1 phosphorylation and the subsequent formation of a complex of Smad1, Smad4, Az and HsN3, which is in its pre-assembled form containing the prosequence. The complex is then translocated into the nucleus, where Smad1 and Smad4 are recruited to specific DNA-binding sites near those of other DNA-binding transcription factors (DBs). In cells where most of the CBP/p300 is bound to SNIP1, the removal of SNIP1 from CBP/p300 may be a critical step for the successful recruitment of CBP/p300 to DBs. One way to remove SNIP1 could be via the recruitment of SNIP1 to Az and HsN3 in the complex containing Smad1 and Smad4. The targeting of Smad1 to proteasome, as illustrated in panel A, could then mediate the co-targeting of SNIP1 to proteasome for degradation. The removal of SNIP1 then allows the subsequent recruitment of CBP/p300 to DBs for transcription. Possible cytoplasmic targeting of Smad1-containing complex via HsN3 assembly pathway is also suggested. See text for details.
